Reaction: ATP + H+ + H2O <-> ADP + Phosphate + H+ (SABIO-RK)

Arabidopsis thaliana: H+-exporting ATPase (EC 7.1.2.1), AHA2 (P19456). Source: Specific Activation of the Plant P-type Plasma Membrane H+-ATPase by Lysophospholipids Depends on the Autoinhibitory N- and C-terminal Domains (PMID 25971968).
  H+ + ATP + H2O => Phosphate + ADP + H+; rate law Michaelis-Menten; recombinant; pH 7, 30 °C; Vmax 1.45e-05 ± 1e-06 mol s^-1 g^-1, Km(ATP) 0.0012 ± 0.0001 M, concentration(ATP) 8.5e-05 to 0.003 M
  H+ + ATP + H2O => Phosphate + ADP + H+
  H+ + H2O + ATP => Phosphate + H+ + ADP; activated by n-Dodecyl-beta-D-maltoside
  H+ + ATP + H2O => H+ + ADP + Phosphate; activated by n-Dodecyl-beta-D-maltoside
  H+ + ATP + H2O => H+ + Phosphate + ADP; activated by n-Dodecyl-beta-D-maltoside; rate law Michaelis-Menten; recombinant; pH 7, 30 °C; concentration(ATP) 8.5e-05 to 0.003 M, Vmax 2.433e-05 ± 5e-07 mol s^-1 g^-1, Km(ATP) 0.00051 ± 0.00011 M, concentration(n-Dodecyl-beta-D-maltoside) 0.015
  H+ + ATP + H2O => H+ + Phosphate + ADP; activated by Palmitoyllysophosphatidylcholine; rate law Michaelis-Menten; recombinant; pH 7, 30 °C; concentration(Palmitoyllysophosphatidylcholine) 2.5e-05 M, Vmax 5.617e-05 ± 4.5e-06 mol s^-1 g^-1, Km(ATP) 0.00023 ± 1e-05 M, concentration(ATP) 8.5e-05 to 0.003 M
  H2O + ATP + H+ => H+ + Phosphate + ADP; activated by Palmitoyllysophosphatidylcholine
  ATP + H+ + H2O => ADP + Phosphate + H+; activated by Palmitoyllysophosphatidylcholine
  H+ + ATP + H2O => ADP + Phosphate + H+; activated by n-Dodecyl-beta-D-maltoside, Palmitoyllysophosphatidylcholine
  H+ + H2O + ATP => Phosphate + ADP + H+; activated by Palmitoyllysophosphatidylcholine, n-Dodecyl-beta-D-maltoside
  H2O + H+ + ATP => H+ + ADP + Phosphate; activated by Palmitoyllysophosphatidylcholine, n-Dodecyl-beta-D-maltoside; rate law Michaelis-Menten; recombinant; pH 7, 30 °C; concentration(Palmitoyllysophosphatidylcholine) 2.5e-05 M, Km(ATP) 0.00025 ± 1e-05 M, Vmax 4.633e-05 ± 3.167e-06 mol s^-1 g^-1, concentration(n-Dodecyl-beta-D-maltoside) 0.015, concentration(ATP) 8.5e-05 to 0.003 M
  H2O + ATP + H+ => ADP + Phosphate + H+; rate law Michaelis-Menten; recombinant; pH 7, 30 °C; concentration(ATP) 8.5e-05 to 0.003 M, Km(ATP) 0.0012 ± 0.0001 M, Vmax 1.617e-05 ± 1.833e-06 mol s^-1 g^-1
  H2O + ATP + H+ => ADP + Phosphate + H+
  ATP + H2O + H+ => Phosphate + ADP + H+
  ATP + H+ + H2O => H+ + Phosphate + ADP
  H2O + H+ + ATP => Phosphate + ADP + H+
  H2O + H+ + ATP => Phosphate + H+ + ADP
  H2O + H+ + ATP => H+ + ADP + Phosphate
  H+ + H2O + ATP => H+ + Phosphate + ADP
Arabidopsis thaliana: H+-exporting ATPase (EC 7.1.2.1), AHA2 (P19456). Source: Purification of a histidine-tagged plant plasma membrane H+-ATPase expressed in yeast (PMID 9473454).
  H2O + ATP + H+ => Phosphate + ADP + H+; cofactor Mg2+; recombinant; pH 7, 22 °C; concentration(unknown compound) 4e-05 mg/ml, concentration(ATP) 0.003 M, Km(ATP) 0.00027 M, concentration(Mg2+) 0.005 M
  H2O + ATP + H+ => ADP + H+ + Phosphate; cofactor Mg2+; recombinant; pH 7, 22 °C; concentration(ATP) 0.003 M, concentration(Mg2+) 0.005 M, concentration(unknown compound) 4e-05 mg/ml, Km(ATP) 0.00056 M
Beta vulgaris: H+-exporting ATPase (EC 7.1.2.1). Source: Purification and characterization of the proton translocating plasma membrane ATPase of red beet storage tissue (PMID 2142002).
  H2O + ATP + H+ => Phosphate + H+ + ADP; tissue root; inhibited by Vanadate; cofactor Mg2+; rate law Noncompetitive inhibition; pH 6.5, 30 °C; Ki(Vanadate) 1.05e-05 M, concentration(ATP) 0 to 0.002 M, concentration(Vanadate) 0 to 0.0002 M, Km(ATP) 0.00103 M, concentration(unknown compound) 0.00064 to 0.00082 mg/ml, concentration(Mg2+) 0.003 to 0.005 M
  ATP + H2O + H+ => H+ + ADP + Phosphate; tissue root; cofactor Mg2+; pH 6.5, 30 °C; concentration(unknown compound) 0.00088 mg/ml, concentration(Mg2+) 0 to 0.004 M, concentration(ATP) 0.0004 to 0.003 M, Km(ATP) 0.0015 M
Mus musculus: H+-exporting ATPase (EC 7.1.2.1), Atp6v0d1 (P51863). Source: Expression and function of the mouse V-ATPase d subunit isoforms (PMID 12963731).
  H+ + ATP + H2O => ADP + H+ + Phosphate
Saccharomyces cerevisiae: H+-exporting ATPase (EC 7.1.2.1).
  H+ + H2O + ATP => H+ + ADP + Phosphate; pH 6.5, 30 °C; Km(Glucose) 0.02 M, concentration(Glucose) 0 to 0.2 M, concentration(unknown compound) 0.01 to 0.05 mg/ml
Saccharomyces cerevisiae: H+-exporting ATPase (EC 7.1.2.1), VMA6 (P32366). Source: Expression and function of the mouse V-ATPase d subunit isoforms (PMID 12963731).
  ATP + H2O + H+ => H+ + ADP + Phosphate